A KEGG ortholog group

Pathways
Base excision repair (map03410)

Diseases
Ataxia with ocular apraxia (H00848)

Functional classification
KEGG Orthology (KO) > Brite Hierarchies > Protein families: genetic information processing > DNA repair and recombination proteins
Enzymes > 3. Hydrolases > 3.6  Acting on acid anhydrides > 3.6.1  In phosphorus-containing anhydrides > 3.6.1.70  guanosine-5'-diphospho-5'-[DNA] diphosphatase
Enzymes > 3. Hydrolases > 3.6  Acting on acid anhydrides > 3.6.1  In phosphorus-containing anhydrides > 3.6.1.71  adenosine-5'-diphospho-5'-[DNA] diphosphatase
Enzymes > 3. Hydrolases > 3.6  Acting on acid anhydrides > 3.6.1  In phosphorus-containing anhydrides > 3.6.1.72  DNA-3'-diphospho-5'-guanosine diphosphatase
DNA repair and recombination proteins > Eukaryotic type > SSBR (single strand breaks repair) > BER (base exicision repair) > Other BER factors
DNA repair and recombination proteins > Eukaryotic type > DSBR (double strand breaks repair) > NHEJ (non-homologous end-joining) > Other NHEJ factors

The ortholog described above: aprataxin
KEGG ortholog K10863
Symbol: APTX
EC: 3.6.1.70, 3.6.1.71, 3.6.1.72

Genes in model organisms
Homo sapiens (human): APTX
Mus musculus (house mouse): Aptx
Drosophila melanogaster (fruit fly): Aptx
Saccharomyces cerevisiae (budding yeast): HNT3
Arabidopsis thaliana (thale cress): APTX
Rattus norvegicus (rat): Aptx
Danio rerio (zebrafish): aptx
Schizosaccharomyces pombe (fission yeast): hnt3
Oryza sativa japonica (Japanese rice): 4332518

Cross-references
GO: 0033699 0120108

References
Ahel I et al. The neurodegenerative disease protein aprataxin resolves abortive DNA ligation intermediates. Nature 443:713-6 (2006) doi:10.1038/nature05164
Rass U et al. Actions of aprataxin in multiple DNA repair pathways. J Biol Chem 282:9469-74 (2007) doi:10.1074/jbc.M611489200
Chauleau M et al. DNA3'pp5'G de-capping activity of aprataxin: effect of cap nucleoside analogs and structural basis for guanosine recognition. Nucleic Acids Res 43:6075-83 (2015) doi:10.1093/nar/gkv501
